Organism: Laribacter hongkongensis (strain HLHK9)

Sub-pathway: L-seryl-tRNA(Sec) from L-serine and tRNA(Sec)
Step 1 of 1: Serine--tRNA ligase, gene serS (LHK_02559), UniProt C1DBY7, EC 6.1.1.11
  tRNA(Ser) + L-serine + ATP = L-seryl-tRNA(Ser) + AMP + diphosphate + H(+) [RHEA:12292]
  tRNA(Sec) + L-serine + ATP = L-seryl-tRNA(Sec) + AMP + diphosphate + H(+) [RHEA:42580]
  Location: Cytoplasm
  Function: Catalyzes the attachment of serine to tRNA(Ser). Is also able to aminoacylate tRNA(Sec) with serine, to form the misacylated tRNA L-seryl-tRNA(Sec), which will be further converted into selenocysteinyl-tRNA(Sec).
  Evidence for the pathway: by sequence model

Pathway: selenocysteinyl-tRNA(Sec) biosynthesis (aminoacyl-trna biosynthesis) in Laribacter hongkongensis (strain HLHK9).
